Text mining of the figure suggests these Homo sapiens genes: RHOA, VASP, ILK, PTEN, BRAF, SHE, BAD

Caption: Putative LAMB3 regulated genes in “focal adhesion pathway” from Kyoto Encyclopedia of Genes and Genomes (KEGG). The putative LAMB3 regulated genes (highlighted in red) as defined by KEGG pathway and determined through GENECODIS analysis.
Paper: Tumor suppressive microRNA-218 inhibits cancer cell migration and invasion through targeting laminin-332 in head and neck squamous cell carcinoma. Takashi Kinoshita, et al. Oncotarget. 2012 Nov;3(11):1386-1400. PMC3717800, Figure 7
Pathway figure: Tumor suppressive microRNA-218 inhibits cancer cell migration and invasion through targeting laminin-332 in head and neck squamous cell carcinoma
